Curated chemical-gene interactions, Comparative Toxicogenomics Database
Organism: Danio rerio

The compound results in increased activity of protein:
- AHR (PMID 24950391)
- ahr2 (PMID 10448124)

The compound results in increased expression of mRNA:
- cyp1a (PMID 11337868)

Compound: 2,3,7,8-tetrachlorodibenzofuran (MeSH C014211)
